Tfh cell
Atlas of Inflammation Resolution. Organism: Homo sapiens.

Steps:
1. ICOS [nuclus] => ICOS [tfhcell] (translation; catalysed by BCL6 [tfhcell])
2. ICOS [tfhcell] => ICOS [secreted] (transport; PMID 24751819)
3. ICOS [secreted] activates b cell response (PMID 29163552)
4. PDCD1 [nuclus] => PDCD1 [tfhcell] (translation; catalysed by BCL6 [tfhcell])
5. PDCD1 [tfhcell] => PDCD1 [secreted] (transport; PMID 24751819)
6. PDCD1 [secreted] activates b cell response (PMID 29163552)
7. IL6R:IL6 [cytosol] activates IL6:IL6R [tfhcell] (PMID 25123277)
8. IL6:IL6R [tfhcell] activates receptor signaling pathway via jak-stat [tfhcell]
9. receptor signaling pathway via jak-stat [tfhcell] activates STAT3 [tfhcell]
10. STAT3 [tfhcell] activates BCL6 [nuclus] (PMID 25123277)
11. STAT3 [tfhcell] activates IL21 [nuclus] (PMID 25123277)
12. BCL6 [nuclus] => BCL6 [tfhcell] (translation)
13. IL21 [nuclus] => IL21 [tfhcell] (translation)
14. IL21 [tfhcell] => IL21 [secreted] (transport; PMID 24751819)
15. IL21 [secreted] activates b cell response (PMID 29163552)
16. IL21R:IL21 [cytosol] activates IL21:IL21R [tfhcell] (PMID 25123277)
17. IL21:IL21R [tfhcell] activates receptor signaling pathway via jak-stat [tfhcell]

Genes: IL6, IL21, STAT3, BCL6, ICOS, PDCD1

Outcomes and processes: b cell response, receptor signaling pathway via jak-stat